LALBA: pathway-derived functional interactions
Reactome functional interaction network. Organism: Homo sapiens.

LALBA is functionally linked, without direction, to [same complex, shared input] B4GALT1.